LAMTOR4 (Homo sapiens): relations recorded in Comparative Toxicogenomics Database
This database curates links between chemicals and genes. Its gene-to-gene pairs are inferred by rule, often only because both genes are linked to the same chemical, so the cited papers may not show a direct effect.

LAMTOR4 has its state changed by AQP7 [PMID 11972053, 32406909]; AQP9 [PMID 11972053, 19341753, 32406909]; AS3MT [PMID 28537708, 32406909]; CTSL [PMID 23968587, 32406909]; GSTO1 [PMID 16930657, 32406909]; PNP [PMID 12928150, 19248796, 32406909]; SLCO1B1 [PMID 16479312, 32406909].
LAMTOR4 is affected by all-trans-retinoic acid [PMID 33167477]; aristolochic acid A [PMID 33212167]; arsenite(3-) [PMID 32406909]; cisplatin [PMID 27392435]; crocidolite asbestos [PMID 29523930]; cyclosporin A [PMID 25562108]; isobutanol [PMID 29432896]; ozone [PMID 35430440].
LAMTOR4 is in a complex with G3BP1.